RHEA:10088: sucrose 6(F)-alpha-galactosyltransferase

Enzyme classification: EC 2.4.1.167, sucrose 6(F)-alpha-galactosyltransferase
Equation: sucrose + UDP-alpha-D-galactose = 6(F)-alpha-D-galactosylsucrose + UDP + H(+)
Left side:
- sucrose: CHEBI:17992; formula C12H22O11, charge 0; SMILES OC[C@H]1O[C@@](CO)(O[C@H]2O[C@H](CO)[C@@H](O)[C@H](O)[C@H]2O)[C@@H](O)[C@@H]1O
- UDP-alpha-D-galactose [UDP-α-D-galactose(2−)]: CHEBI:66914; formula C15H22N2O17P2, charge -2; SMILES O=c1ccn([C@@H]2O[C@H](COP(=O)([O-])OP(=O)([O-])O[C@H]3O[C@H](CO)[C@H](O)[C@H](O)[C@H]3O)[C@@H](O)[C@H]2O)c(=O)[nH]1
Right side:
- 6(F)-alpha-D-galactosylsucrose [planteose]: CHEBI:17332; formula C18H32O16, charge 0; SMILES OC[C@H]1O[C@H](OC[C@H]2O[C@@](CO)(O[C@H]3O[C@H](CO)[C@@H](O)[C@H](O)[C@H]3O)[C@@H](O)[C@@H]2O)[C@H](O)[C@@H](O)[C@H]1O
- UDP [UDP(3−)]: CHEBI:58223; formula C9H11N2O12P2, charge -3; SMILES O=c1ccn([C@@H]2O[C@H](COP(=O)([O-])OP(=O)([O-])[O-])[C@@H](O)[C@H]2O)c(=O)[nH]1
- H(+) [hydron]: CHEBI:15378; formula H, charge 1; SMILES [H+]
Reaction SMILES (left to right): OC[C@H]1O[C@@](CO)(O[C@H]2O[C@H](CO)[C@@H](O)[C@H](O)[C@H]2O)[C@@H](O)[C@@H]1O.O=C1C=CN([C@@H]2O[C@H](COP(=O)([O-])OP(=O)([O-])O[C@H]3O[C@H](CO)[C@H](O)[C@H](O)[C@H]3O)[C@@H](O)[C@H]2O)C(=O)N1>>OC[C@H]1O[C@H](OC[C@H]2O[C@@](CO)(O[C@H]3O[C@H](CO)[C@@H](O)[C@H](O)[C@H]3O)[C@@H](O)[C@@H]2O)[C@H](O)[C@@H](O)[C@H]1O.O=C1C=CN([C@@H]2O[C@H](COP(=O)([O-])OP(=O)([O-])[O-])[C@@H](O)[C@H]2O)C(=O)N1.[H+]
Status: approved, chemically balanced.
Gene Ontology function: GO:0047235 sucrose 6F-alpha-galactotransferase activity
Cross-references: MetaCyc 2.4.1.167-RXN; KEGG R00809
Comment: Published in: Hopf, H., Spanfelner, M. and Kandler, O. Planteose synthesis in seeds of Sesamum indicum L. Z. Pflanzenphysiol., 114, (1984) 485-492.
